SNCAIP (Homo sapiens): relations recorded in PhosphoSitePlus

SNCAIP has its phosphorylation controlled by GSK3B [PMID 16174773, 21552520].